Organism: Pseudomonas aeruginosa PAO1
Source: PAMDB

## Proteins
2-Nitropropane Dioxygenase 2-Nitropropane Dioxygenase (changed from hypothetical protein) (PA1024); nitrite reductase precursor cytochrome oxidase; cytochrome cd1 (nirS, PA0519)

## Metabolites
H2O; ammonium; H+; oxygen; ethylnitronate; acetaldehyde; nitrite

Pathway: alkylnitronates degradation (PWY-723)